Pathway figure: PKA pathway in Saccharomyces cerevisiae
Paper: Kelch repeat proteins control yeast PKA activity in response to nutrient availability. Roli Budhwar, et al. Cell Cycle. 2011 Mar 1;10(5):767-770. PMC3100789, Figure 1
Candidate Homo sapiens genes, from OCR of the figure and alias matching: PRKACB, PRKACA, PRKAR2B, PRKAR2A, TBL1XR1, TPK1, PRKACG, GPHA2, PRKAR1A, PRKAR1B

Caption: The PKA pathway in Saccharomyces cerevisiae.
